Gabrq: innate immunity interactions
Curated in InnateDB. Organism: Mus musculus.

- Kcnh2 interacts with Gabrq (physical association; Gabrq dna). chromatin immunoprecipitation assay, hippocampus, PMID 25708312